Pathway: glycolysis
Organism: Wolbachia pipientis wMel

Class: Carbohydrate degradation

Sub-pathway: D-glyceraldehyde 3-phosphate from glycerone phosphate
Step 1 of 1: Triosephosphate isomerase, gene tpiA (WD_0091), UniProt Q73IR2, EC 5.3.1.1
  D-glyceraldehyde 3-phosphate = dihydroxyacetone phosphate [RHEA:18585]
  Location: Cytoplasm
  Evidence for the pathway: by sequence model

Sub-pathway: pyruvate from D-glyceraldehyde 3-phosphate
Step 2 of 5: Phosphoglycerate kinase, gene pgk (WD_1167), UniProt P62422, EC 2.7.2.3
  (2R)-3-phosphoglycerate + ATP = (2R)-3-phospho-glyceroyl phosphate + ADP [RHEA:14801]
  Location: Cytoplasm
  Evidence for the pathway: by sequence model
Step 3 of 5: 2,3-bisphosphoglycerate-independent phosphoglycerate mutase, gene gpmI (WD_0868), UniProt Q73GR4, EC 5.4.2.12
  (2R)-2-phosphoglycerate = (2R)-3-phosphoglycerate [RHEA:15901]
  Cofactors: Mn(2+)
  Evidence for the pathway: by sequence model
Step 4 of 5: Enolase, gene eno (WD_0494), UniProt Q73HQ2, EC 4.2.1.11
  (2R)-2-phosphoglycerate = phosphoenolpyruvate + H2O [RHEA:10164]
  Cofactors: Mg(2+)
  Location: Cytoplasm. Secreted. Cell surface
  Evidence for the pathway: by sequence model
